troxerutin
Rattus norvegicus, Comparative Toxicogenomics Database, MeSH C005865

Interactions in context:
- troxerutin inhibits the reaction [Rotenone results in decreased expression of BCL2 protein] (PMID 32115830)
- troxerutin inhibits the reaction [Rotenone results in increased expression of CEBPB mRNA] (PMID 32115830)
- troxerutin inhibits the reaction [nickel sulfate results in increased activity of GGT1 protein] (PMID 24112957)
- troxerutin inhibits the reaction [nickel sulfate results in increased activity of GPT protein] (PMID 24112957)
- troxerutin inhibits the reaction [Rotenone results in increased expression of IFNG protein] (PMID 32115830)
- troxerutin inhibits the reaction [Rotenone results in increased expression of MAPK1 protein] (PMID 32115830)
- troxerutin inhibits the reaction [Rotenone results in increased expression of MAPK3 protein] (PMID 32115830)
- troxerutin inhibits the reaction [Rotenone results in increased expression of TNF protein] (PMID 32115830)

Effects on cell and tissue processes:
- troxerutin inhibits the reaction [nickel sulfate results in increased alkaline phosphatase activity], in Liver (PMID 24112957)
- troxerutin inhibits the reaction [nickel sulfate results in increased lactate dehydrogenase activity], in Liver (PMID 24112957)
- troxerutin inhibits the reaction [Rotenone results in increased protein oxidation], in Retina (PMID 32115830)
- troxerutin inhibits the reaction [[Rotenone affects reactive oxygen species metabolic process] which results in increased abundance of Reactive Oxygen Species], in Retina (PMID 32115830)
